Relations of Homo sapiens kinetensin (1-8) in Recon X, through Pathway Commons
Pathway Commons derived these pairs by rule from the database's reactions. Any PMIDs belong to those reactions, and may not test the pair.

kinetensin (1-8) reacts with L-leucine [PMID 1800960].